UDP-N-acetyl-alpha-D-glucosamine biosynthesis in Mycobacterium leprae (strain Br4923)

Class: Nucleotide-sugar biosynthesis

Sub-pathway: N-acetyl-alpha-D-glucosamine 1-phosphate from alpha-D-glucosamine 6-phosphate (route II)
Step 2 of 2: Bifunctional protein GlmU, gene glmU (MLBr00249), UniProt B8ZU67, EC 2.7.7.23, 2.3.1.157
  alpha-D-glucosamine 1-phosphate + acetyl-CoA = N-acetyl-alpha-D-glucosamine 1-phosphate + CoA + H(+) [RHEA:13725]
  N-acetyl-alpha-D-glucosamine 1-phosphate + UTP + H(+) = UDP-N-acetyl-alpha-D-glucosamine + diphosphate [RHEA:13509]
  Cofactors: Mg(2+)
  Location: Cytoplasm
  Function: Catalyzes the last two sequential reactions in the de novo biosynthetic pathway for UDP-N-acetylglucosamine (UDP-GlcNAc). The C-terminal domain catalyzes the transfer of acetyl group from acetyl coenzyme A to glucosamine-1-phosphate (GlcN-1-P) to produce N-acetylglucosamine-1-phosphate (GlcNAc-1-P), which is converted into UDP-GlcNAc by the transfer of uridine 5-monophosphate (from uridine 5-triphosphate), a reaction catalyzed by the N-terminal domain.
  Evidence for the pathway: by sequence model

Sub-pathway: UDP-N-acetyl-alpha-D-glucosamine from N-acetyl-alpha-D-glucosamine 1-phosphate
Step 1 of 1: Bifunctional protein GlmU, gene glmU (MLBr00249), UniProt B8ZU67, EC 2.7.7.23, 2.3.1.157
  alpha-D-glucosamine 1-phosphate + acetyl-CoA = N-acetyl-alpha-D-glucosamine 1-phosphate + CoA + H(+) [RHEA:13725]
  N-acetyl-alpha-D-glucosamine 1-phosphate + UTP + H(+) = UDP-N-acetyl-alpha-D-glucosamine + diphosphate [RHEA:13509]
  Cofactors: Mg(2+)
  Location: Cytoplasm
  Function: Catalyzes the last two sequential reactions in the de novo biosynthetic pathway for UDP-N-acetylglucosamine (UDP-GlcNAc). The C-terminal domain catalyzes the transfer of acetyl group from acetyl coenzyme A to glucosamine-1-phosphate (GlcN-1-P) to produce N-acetylglucosamine-1-phosphate (GlcNAc-1-P), which is converted into UDP-GlcNAc by the transfer of uridine 5-monophosphate (from uridine 5-triphosphate), a reaction catalyzed by the N-terminal domain.
  Evidence for the pathway: by sequence model
